Pathway figure: The hypothesized relationship of FKBP5 DNA methylation and cardiometabolic risk
Paper: Type 2 diabetes and cardiometabolic risk may be associated with increase in DNA methylation of FKBP5. Robin Ortiz, et al. Clin Epigenetics. 2018;10:82. PMC6010037, Fig. 2
Text mining of the figure suggests these Homo sapiens genes: FKBP5

Caption: The hypothesized relationship of FKBP5 DNA methylation and cardiometabolic risk. Our findings demonstrate evidence that FKBP5, and therefore likely the hypothalamic-pituitary-adrenal axis, play a role in metabolic and cardiovascular disease risk and outcome. FKBP5, and the glucocorticoid receptor, is expressed in the brain, intestinal endothelial, and epithelial tissues. FKBP5 expression in the brain (hypothalamus and hippocampus) as well as these other tissues has been associated previously with the influences of stress and cortisol load, exercise, and diet. Prior demonstration has also shown the function of FKBP5 to play a role in adipogenesis and in endothelial changes in myocardial infarction. Taken together, these associations are hypothesized to link to risk and outcomes in cardiometabolic disease through methylation of FKBP5, and therefore, potentially expression or sensitivity of the glucocorticoid receptor. The methylation of FKBP5 is associated with increased clinical risk factors for disease including hyperlipidemia (elevated LDL), chronic hyperglycemia (elevated HbA1c), and obesity (high BMI and WC) in individuals with diabetes. Further, methylation of FKBP5 may be associated with cardiovascular procedures and inversely associated with exercise independent of LDL and obesity. Though many clinical trials have established the classical model of pathophysiologic associations with diabetes and hyperglycemia, hyperlipidemia, obesity, and cardiometabolic disease, the findings illustrated here demonstrate that there may be a role for the hypothalamic-pituitary-adrenal axis and glucocorticoid pathway dysfunction in the underlying pathophysiology of cardiometabolic disease risk and outcomes
